MNXR174385: kappa-carrageenan 4-beta-D-glycanohydrolase (configuration-retaining)

Reaction: neocarratetraose 4-O-disulfate (MNXM12443) + neocarrabiose sulfate (MNXM8938) = kappa-Carrageenan (MNXM738559) + H2O (WATER)
Not balanced or not checked.
Compounds:
- neocarratetraose 4-O-disulfate (MNXM12443; metacycM:CPD-13446), C24H36O25S2, charge -2, SMILES O=S(=O)([O-])O[C@@H]1[C@H](O[C@H]2O[C@@H]3CO[C@@H]([C@H]3O)[C@H]2O)[C@@H](O)[C@H](O[C@@H]2[C@@H]3OC[C@H]2O[C@H](O[C@H]2[C@@H](OS(=O)(=O)[O-])[C@@H](CO)OC(O)[C@@H]2O)[C@@H]3O)O[C@@H]1CO
- neocarrabiose sulfate (MNXM8938; metacycM:CPD-13445), C12H19O13S, charge -1, SMILES O=S(=O)([O-])O[C@@H]1[C@H](O[C@H]2O[C@@H]3CO[C@@H]([C@H]3O)[C@H]2O)[C@@H](O)C(O)O[C@@H]1CO
- kappa-Carrageenan (MNXM738559; seedM:cpd28502), C24H34O25S2*2, charge -2, SMILES [*]O[C@H]1O[C@@H]2CO[C@H]([C@H]1O)[C@H]2O[C@@H]1O[C@H](CO)[C@H](OS(=O)(=O)[O-])[C@H](O[C@H]2O[C@@H]3CO[C@H]([C@H]2O)[C@H]3O[C@@H]2O[C@H](CO)[C@H](OS(=O)(=O)[O-])[C@H](O[*])[C@H]2O)[C@H]1O
- H2O (WATER; mnx:WATER), H2O, charge 0, SMILES [H]O[H]
EC numbers: 3.2.1.83 (kappa-carrageenase)

The same reaction in each source database:
- ModelSEED rxn18000 (kappa-carrageenan 4-beta-D-glycanohydrolase (configuration-retaining); 3.2.1.83-RXN.c; kappa-carrageenan 4-beta-D-glycanohydrolase; kappa-carrageenase): H2O + kappa-Carrageenan = 3,6-anhydro-alpha-D-galactopyranosyl-(1->3)-4-O-sulfo-D-galactose + neocarratetraose 4-O-disulfate
